Pathway figure: Biosynthesis of isoprenoids in halophilic archaea
Paper: Metabolism of halophilic archaea. Michaela Falb, et al. Extremophiles. 2008 Mar;12(2):177-196. PMC2262144, Fig. 3

Caption: Biosynthesis of isoprenoids in halophilic archaea. The isoprenoid precursor IPP is synthesized via the mevalonate pathway as shown by labeling studies (green reaction exists, red reaction absent, bold experimental verification). Various isoprenoids detected in membranes of H. salinarum (listed in boxes) are synthesized by a series of condensation reactions with IPP, which is added in head–tail (HT) or head–head (HH) fashion, and through desaturase reactions ([2H]). Enzyme gene sets for isoprenoid synthesis differ only slightly between halorarchaea (square: H. marismortui, circle: H. walsbyi, diamond: N. pharaonis, triangle: H. salinarum, green gene exists, red gene absent). Bacterial- (B) or archaeal-type (A) enzyme variants are indicated. Superscript “a” indicates C5-prenyl units are synthesized via the mevalonate pathway starting from two acetyl-CoA molecules and a still unknown C2-unit arising from amino acid degradation (Ekiel et al. )
